MNXR99964: Galactocerebrosidase

Reaction: D-Galactose (MNXM1364488) + N-acylsphingosine (MNXM726199) = D-galactosyl-N-acylsphingosine (MNXM162408) + H2O (WATER)
Not balanced or not checked.
Compounds:
- D-Galactose (MNXM1364488; biggM:gal), C6H12O6, charge 0, SMILES OC[C@H]1O[C@H](O)[C@H](O)[C@@H](O)[C@H]1O
- N-acylsphingosine (MNXM726199; biggM:crm_cho), C19H36NO3*, charge 0, SMILES [*]C(=O)N[C@@H](CO)[C@H](O)/C=C/CCCCCCCCCCCCC
- D-galactosyl-N-acylsphingosine (MNXM162408; biggM:galside_cho)
- H2O (WATER; mnx:WATER), H2O, charge 0, SMILES [H]O[H]

The same reaction in each source database:
- BiGG GALC_cho (Galactocerebrosidase): D-Galactose + N-acylsphingosine = H2O H2O + D-galactosyl-N-acylsphingosine
